Causal activity model. Organism: Homo sapiens, HIV-1 M:B_HXB2R.

1. molecular adaptor activity, enabled by vpr [PMID 20870715]
   input: DCAF1 [PMID 20870715]; UNG [PMID 20870715]
   occurs in: host cell nucleus [PMID 20870715]
   part of: negative regulation of DNA repair [PMID 20870715]
   directly positively regulates (+) step 2 (DCAF1 ubiquitin-like ligase-substrate adaptor activity) [PMID 20870715]

2. ubiquitin-like ligase-substrate adaptor activity, enabled by DCAF1 [PMID 23063525]
   input: UNG [PMID 20870715]
   occurs in: nucleus [PMID 20178741]
   part of: positive regulation of protein catabolic process [PMID 23063525]
   directly positively regulates (+) step 3 (DDB1 cullin family protein binding) [PMID 23063525]

3. cullin family protein binding, enabled by DDB1 [PMID 14739464]
   input: CUL4A [PMID 10585395]
   occurs in: nucleus [PMID 18593899]
   part of: positive regulation of protein catabolic process [PMID 16949367]
   directly positively regulates (+) step 4 (CUL4A ubiquitin protein ligase binding) [PMID 14739464]

4. ubiquitin protein ligase binding, enabled by CUL4A [PMID 20870715]
   occurs in: nucleus [PMID 22118460]
   part of: positive regulation of protein catabolic process [PMID 20870715]
   directly positively regulates (+) step 5 (RBX1 ubiquitin protein ligase activity) [PMID 20870715]

5. ubiquitin protein ligase activity, enabled by RBX1 [PMID 11027288]
   input: UNG [PMID 20870715]
   occurs in: nucleus [PMID 11027288]
   part of: positive regulation of protein catabolic process [PMID 11027288]
   directly negatively regulates (-) step 6 (UNG uracil DNA N-glycosylase activity) [PMID 11027288]

6. uracil DNA N-glycosylase activity, enabled by UNG [PMID 9016624]
   occurs in: nucleus [PMID 9016624]
   part of: base-excision repair, AP site formation via deaminated base removal [PMID 18973764]

Gene products: CUL4A, DCAF1, DDB1, RBX1, UNG, vpr

Model: HIV1-Vpr inhibition of UNG2 via DDB1/CUL4A (Human-Lentivrus)